# ycjXF-tyrR

Organism: Escherichia coli K-12 MG1655
Source: RegulonDB 14.5
Location: 1384117-1388261, forward strand
Promoter sequences: the transcription start is the capital letter

Genes in order:
1. ycjX (b1321): DUF463 domain-containing protein YcjX
2. ycjF (b1322): DUF697 domain-containing inner membrane protein YcjF
3. tyrR (b1323): DNA-binding transcriptional dual regulator TyrR

Transcription units:
- ycjX, ycjF. Weak evidence.
- ycjX, ycjF, tyrR, from promoter ycjXp (sigma32), start -48 from ycjX, sequence tcgccggtcgatgacaacacgggcagttgataatcaatggcctggcccccacattcatatCcttacgaatgattttttttc; repressed by PgrR. Weak evidence, PMID 16818608.
- tyrR, from promoter tyrRp (sigma70), start -28 from tyrR, sequence tgtcaatgattgttgacagaaaccttcctgctatccaaatagtgtcatatcatcatattaAttgttcttttttcaggtgaa; repressed by PgrR, TyrR; ends at a mapped terminator. Weak evidence, PMID 3001057, 6120934, 1943694.
